C1a-C2a:*-*:C2c-C2c; C2b-C1b:*-*:C1b+C2c-C1b+C2c
KEGG reaction class RC00455 (atom-type changes at the reaction centre, the different atoms and the matched atoms)

Substrate-product pairs:
* Isopentenyl diphosphate / Dimethylallyl diphosphate

Reactions:
* Isopentenyl diphosphate <=> Dimethylallyl diphosphate (R01123)

Pathways:
* Terpenoid backbone biosynthesis (rn00900)
* Metabolic pathways (rn01100)
* Biosynthesis of secondary metabolites (rn01110)

Orthologs:
* isopentenyl-diphosphate Delta-isomerase [EC:5.3.3.2] (K01823)
